Signed pathway graph from Reactome. Organism: Homo sapiens.

- PTRF is released or formed from PTRF:Polymerase I/Nascent Pre rRNA Complex:TTF-I:Sal Box
- PTRF:Polymerase I/Nascent Pre rRNA Complex:TTF-I:Sal Box is a complex of PTRF, RNA Polymerase I:rRNATranscript:TTF-1:Sal Box Complex
- RNA Polymerase I promoter escape complex is a complex of PTRF:Polymerase I/Nascent Pre rRNA Complex:TTF-I:Sal Box
- TTF1 is released or formed from PTRF:Polymerase I/Nascent Pre rRNA Complex:TTF-I:Sal Box
- TTF-I:Sal Box is a complex of TTF1
- RNA Polymerase I:rRNATranscript:TTF-1:Sal Box Complex is a complex of RNA Polymerase I promoter escape complex, TTF-I:Sal Box

Genes (2): CAVIN1, TTF1

Pathway: RNA Polymerase I Transcription Termination